Chlorphoxim
KEGG compound C18969

## Properties
* Formula: C12H14ClN2O3PS
* Exact mass: 332.0151
* Mol weight: 332.74

## Classification
* Pesticides > Obsolete pesticides > Insecticides > Organophosphorus insecticides

## Cross-references
* CAS: 14816-20-7
* PubChem: 124489641
